class a rhodopsin peptide motilin
Organism: Homo sapiens
Source: GPCRdb, functional category of intercellular communication
Parent category: receptor

Members (1):
- MLNR